Zearalenone
Gallus gallus, Comparative Toxicogenomics Database, MeSH D015025

Zearalenone binds to protein:
- ESR1 (PMID 11162928)

Interactions in context:
- Zearalenone inhibits the reaction [[6-fluorotestosterone co-treated with Norgestrel] binds to and results in increased activity of AR protein] (PMID 33049310)
- Zearalenone binds to and results in increased activity of ESR1 protein (PMID 33049310)
